Proposed de novo biosynthetic pathways and the relevant genes of biotin and lipoic acid in C
In Vivo Roles of Fatty Acid Biosynthesis Enzymes in Biosynthesis of Biotin and α-Lipoic Acid in Corynebacterium glutamicum. Masato Ikeda, et al. Appl Environ Microbiol. 2017 Oct 1;83(19):e01322-17. PMC5601351, F1

Proposed de novo biosynthetic pathways and the relevant genes of biotin and lipoic acid in C. glutamicum. Fatty acid biosynthesis in this organism begins with the reaction of acetyl-CoA carboxylase consisting of three subunits, AccBC, AccD1, and AccE, and then proceeds to the FAS-I pathway consisting of FasA and FasB. The biotin biosynthesis pathway of C. glutamicum is incomplete due to the lack of bioF and the gene for the de novo synthesis of pimeloyl-CoA (or pimeloyl-ACP). In the previous study, we demonstrated that E. coli bioBF and B. subtilis bioI could bridge the gaps (). The origin of pimeloyl-CoA (or pimeloyl-ACP) in vivo could be the fatty acid biosynthesis pathway, but this remains speculative. In contrast, lipoic acid is assumed to be synthesized from octanoyl-CoA (or octanoyl-ACP) in a manner similar to that of E. coli (). The octanoyl moiety is first transferred to the apoprotein (E2) by LipB and is then converted to lipoic acid by LipA to form lipoyl-E2. Also in this case, the origin of octanoyl-CoA (or octanoyl-ACP) remains an enigma. TCA, tricarboxylic acid.

Candidate Homo sapiens genes, from OCR of the figure and alias matching: NDUFAB1, SCGB1D2
